GPR161 acts as a negative regulator of smoothened pathway by promoting degradation of GLI2 transcription factor (Human).
GO-CAM causal activity model. Organism: Homo sapiens.

Activities:
1. G protein-coupled receptor activity, enabled by GPR161 [direct assay: PMID 38326651]
   input: GNAS [PMID 38326651]
   occurs in: non-motile cilium membrane [PMID 40384633]
   part of: adenylate cyclase-activating G protein-coupled receptor signaling pathway (part of negative regulation of smoothened signaling pathway) [PMID 38326651]
   directly positively regulates (+) step 2 (GNAS G protein activity) [direct assay: PMID 38326651]
2. G protein activity, enabled by GNAS [direct assay: PMID 17110384]
   occurs in: cytoplasmic side of plasma membrane [PMID 12135370]
   part of: adenylate cyclase-activating G protein-coupled receptor signaling pathway [PMID 17110384]
   directly positively regulates (+) step 3 (ADCY3 adenylate cyclase activity) [direct assay: PMID 17110384]
3. adenylate cyclase activity, enabled by ADCY3 [sequence similarity: GO_REF:0000024]
   occurs in: non-motile cilium membrane [PMID 29311635]
   output: 3',5'-cyclic AMP [GO_REF:0000024]
   part of: adenylate cyclase-activating G protein-coupled receptor signaling pathway [GO_REF:0000024]
4. signaling adaptor activity, enabled by GPR161 [sequence similarity: GO_REF:0000024]
   input: PRKAR1A [GO_REF:0000024]
   part of: negative regulation of smoothened signaling pathway [GO_REF:0000024]
   directly positively regulates (+) step 5 (PRKAR1A cAMP-dependent protein kinase regulator activity) [sequence similarity: GO_REF:0000024]
5. cAMP-dependent protein kinase regulator activity, enabled by PRKAR1A [direct assay: PMID 35977512]
   part of: negative regulation of smoothened signaling pathway [GO_REF:0000024]
   directly positively regulates (+) step 6 (PRKACA cAMP-dependent protein kinase activity) [direct assay: PMID 35977512]
6. cAMP-dependent protein kinase activity, enabled by PRKACA [direct assay: PMID 16705181]
   input: GLI2 [GO_REF:0000024]
   part of: negative regulation of smoothened signaling pathway [PMID 16705181]
   small-molecule activator (+): 3',5'-cyclic AMP
   provides input for step 7 (GSK3B protein serine/threonine kinase activity) [direct assay: PMID 16705181]
7. protein serine/threonine kinase activity, enabled by GSK3B [direct assay: PMID 16705181]
   input: GLI2 [GO_REF:0000024]
   part of: negative regulation of smoothened signaling pathway [PMID 16705181]
   provides input for step 8 (BTRC ubiquitin-like ligase-substrate adaptor activity) [direct assay: PMID 16705181]
8. ubiquitin-like ligase-substrate adaptor activity, enabled by BTRC (part of SCF ubiquitin ligase complex) [direct assay: PMID 16705181]
   input: GLI2 [GO_REF:0000024]
   part of: SCF-dependent proteasomal ubiquitin-dependent protein catabolic process (part of negative regulation of smoothened signaling pathway) [PMID 36608670]
   directly positively regulates (+) step 9 (RBX1 ubiquitin protein ligase activity) [direct assay: PMID 16705181]
9. ubiquitin protein ligase activity, enabled by RBX1 (part of SCF ubiquitin ligase complex) [direct assay: PMID 36608670]
   input: GLI2 [GO_REF:0000024]
   part of: SCF-dependent proteasomal ubiquitin-dependent protein catabolic process (part of negative regulation of smoothened signaling pathway) [PMID 36608670]
   directly negatively regulates (-) step 10 (GLI2 DNA-binding transcription activator activity, RNA polymerase II-specific) [direct assay: PMID 36608670]
10. DNA-binding transcription activator activity, RNA polymerase II-specific, enabled by GLI2 [direct assay: PMID 15994174]
   occurs in: nucleus [PMID 38968120]
   part of: smoothened signaling pathway [PMID 38968120]

Gene products: ADCY3, BTRC, GLI2, GNAS, GPR161, GSK3B, PRKACA, PRKAR1A, RBX1